FMN - Ralstonia
Ralstonia, RegPrecise 3

Biological process: Riboflavin biosynthesis
Effector: Flavin mononucleotide
Regulator family: RF00050
Regulator type: RNA regulatory element
Genomes: Cupriavidus taiwanensis (1 genes); Ralstonia eutropha JMP134 (1 genes); Ralstonia metallidurans CH34 (1 genes); Ralstonia solanacearum GMI1000 (1 genes); Ralstonia eutropha H16 (1 genes); Ralstonia pickettii 12J (1 genes)

Regulated gene orthologs, most conserved first:
- ribB (3,4-dihydroxy-2-butanone 4-phosphate synthase): 6 of 6 genomes (RALTA_B1130, Reut_B4029, Rmet_4758, RSp1191, H16_B1223, Rpic_4191)
